Candidate Mus musculus genes, from OCR of the figure and alias matching: H20, Chka, oh, fa

Caption: Chemical structures of the choline species and the regulation of choline metabolism. Blue ovals and grey ovals represent the intermediates and enzymes in the pathway. Blue arrows indicate the CDP-choline pathway towards the anabolic synthesis of PtdCho, whereas the arrows in orange indicate the catabolic pathway of PtdCho. Abbreviations: CCT, cytidine choline transferase; CDP-cytidine diphosphate choline; CHPT1, diacylglycerol choline phosphotransferase 1; DAG, diacylglycerol; HIF, hypoxia-inducible factor; FA, fatty acid; GPC, glycerophoshocholine; Lyso-PLA1, lysophospholipase A1; PC-PLC, phosphotidylcholine-specific phospholipase C; PA, phosphatidic acid; PC-PLD, phos-photidylcholine-specific phospholipase D; CTP, choline phosphotransferase; PCho, phosphocholine; PtdCho, phosphotidylcholine.
Paper: Consideration of Metabolite Efflux in Radiolabelled Choline Kinetics. Yunqing Li, et al. Pharmaceutics. 2021 Aug;13(8):1246. PMC8400349, F1
Pathway figure: Consideration of Metabolite Efflux in Radiolabelled Choline Kinetics
